Aspartate--ammonia ligase (asnA, b3744, UniProt P00963); also called Asparagine synthetase A

Organism: Escherichia coli K-12 MG1655
EC: 6.3.1.1
Location: Cytoplasm
General function: Involved in nucleotide binding
Specific function: ATP + L-aspartate + NH(3) = AMP + diphosphate + L-asparagine

Reactions
Adenosine triphosphate + L-Aspartic acid + Ammonia => Adenosine monophosphate + L-Asparagine + Pyrophosphate
L-Aspartic acid + Adenosine triphosphate + Ammonium => L-Asparagine + Adenosine monophosphate + Pyrophosphate + Hydrogen ion

Metabolites
Adenosine monophosphate; Adenosine triphosphate; Ammonia; Ammonium; Hydrogen ion; L-Asparagine; L-Aspartic acid; Pyrophosphate

Gene Ontology
Component: cell part; cytoplasm; intracellular part
Function: acid-ammonia (or amide) ligase activity; adenyl nucleotide binding; adenyl ribonucleotide binding; aminoacyl-tRNA ligase activity; ammonia ligase activity; aspartate-ammonia ligase activity; ATP binding; binding; catalytic activity; ligase activity; ligase activity, forming aminoacyl-tRNA and related compounds; ligase activity, forming carbon-nitrogen bonds; ligase activity, forming carbon-oxygen bonds; nucleoside binding; nucleotide binding; purine nucleoside binding
Process: asparagine biosynthetic process; asparagine metabolic process; aspartate family amino acid metabolic process; biosynthetic process; cellular amino acid and derivative metabolic process; cellular amino acid metabolic process; cellular macromolecule biosynthetic process; cellular macromolecule metabolic process; cellular metabolic process; macromolecule biosynthetic process; macromolecule metabolic process; metabolic process; ncRNA metabolic process; RNA metabolic process; translation; tRNA aminoacylation; tRNA aminoacylation for protein translation; tRNA metabolic process

References
PMID 9278503, PMID 6357950, PMID 7686882, PMID 16738553, PMID 383377, PMID 6117826, PMID 9437423, PMID 1369484